Fenoterol
Danio rerio, Comparative Toxicogenomics Database, MeSH D005280

Effects on cell and tissue processes:
- Fenoterol affects embryo development, in Embryo, Nonmammalian (PMID 34838787)
- [Fenoterol affects embryo development] which results in decreased pigmentation, in Embryo, Nonmammalian, Body Regions (PMID 34838787)
- Fenoterol affects regulation of heart rate, in Embryo, Nonmammalian (PMID 34838787)
